Pathway figure: Activation of Type I  Interferon  Pathway in Systemic Lupus Erythematosus: Association with Distinct Clinical Phenotypes
Paper: Activation of Type I  Interferon  Pathway in Systemic Lupus Erythematosus: Association with Distinct Clinical Phenotypes. Theophanis P. Karageorgas, et al. J Biomed Biotechnol. 2011;2011:273907. PMC3227532, F1

Caption: Extensive epidemiological studies in SLE patients demonstrate a bimodal distribution in mortality rates with the earlier peak attributed to infections and complications from kidney disease and/or neuropsychiatric lupus and a later peak mainly linked to atherosclerotic cardiovascular (CV) events []. A population-based case-control analysis, using general practice database data, found a relative CV disease risk of 2 for women with SLE [, ]. Strikingly, a fifty-fold increased risk of myocardial infarction was reported among premenopausal women with SLE []. While several traditional risk factors for atherosclerosis are more prevalent among SLE patients, they cannot fully explain their increased CV burden []. Additionally, the effect on CV risk of SLE is more pronounced comparing to the impact of other inflammatory diseases like rheumatoid arthritis []. These observations support the hypothesis that accelerated atherosclerosis and premature CV disease are significantly enhanced by factors inherent to the pathogenesis of SLE. Among these, increasing evidence designates type I IFN as a major player in promoting both the pathogenesis of SLE and atherosclerosis ().
